SMAD4-FOXOs
Signalling relations curated in SPIKE. Organism: Homo sapiens.
Transcription facto that is an heterodimeric complex between SMAD4 and one of the foxos. 

- Complex with members: SMAD4, Foxos